Geranial (cpd01061) in ModelSEED biochemistry

formula C10H16O, charge 0, mass 152.0; SMILES CC(C)=CCC/C(C)=C/C=O; InChIKey WTEVQBCEXWBHNA-JXMROGBWSA-N

Synonyms: (2E)-3,7-dimethylocta-2,6-dienal; (2E)-geranial; (E)-Citral; (E)-Geranial; trans-citral; alpha-Citral; citral; citral A

KEGG C01499; MetaCyc GERANIAL; ChEBI 16980

Formed in:
- NADP + Geraniol <=> NADPH + H+ + Geranial (rxn02557, EC 1.1.1.183)
- Neral <=> Geranial (rxn07888)
- NAD + Geraniol <=> NADH + H+ + Geranial (rxn19092, EC 1.1.1.347)
- 2 O2 + Lycopene => Geranial + pseudoionone + (2E,4E,6E,8E,10E,12E)-2,6,11-trimethyltetradeca-2,4,6,8,10,12-hexaenedial (rxn22864)
- NADP + beta-Citronellol <=> NADPH + 3 H+ + Geranial (rxn35931, EC 1.1.1.71)
- NAD + beta-Citronellol <=> NADH + 3 H+ + Geranial (rxn35932, EC 1.1.1.71)
- NADP + (+)-Thujan-3-ol <=> NADPH + H+ + Geranial (rxn35996, EC 1.1.1.71)
- NAD + (+)-Thujan-3-ol <=> NADH + H+ + Geranial (rxn35997, EC 1.1.1.71)
- NADP + (-)-thujan-3-ol <=> NADPH + H+ + Geranial (rxn36008, EC 1.1.1.71)
- NAD + (-)-thujan-3-ol <=> NADH + H+ + Geranial (rxn36009, EC 1.1.1.71)
- NADP + Fenchyl alcohol <=> NADPH + H+ + Geranial (rxn36080, EC 1.1.1.71)
- NAD + Fenchyl alcohol <=> NADH + H+ + Geranial (rxn36081, EC 1.1.1.71)
- NADP + Nerol <=> NADPH + H+ + Geranial (rxn36165, EC 1.1.1.71)
- NAD + Nerol <=> NADH + H+ + Geranial (rxn36166, EC 1.1.1.71)
- NADP + (-)-Citronellol <=> NADPH + 3 H+ + Geranial (rxn36172, EC 1.1.1.71)
- NAD + (-)-Citronellol <=> NADH + 3 H+ + Geranial (rxn36173, EC 1.1.1.71)
- NADP + H+ + hotrienol <=> NADPH + Geranial (rxn36178, EC 1.1.1.71)
- NAD + H+ + hotrienol <=> NADH + Geranial (rxn36179, EC 1.1.1.71)
- NADP + H+ + (-)-ipsdienol <=> NADPH + Geranial (rxn36300, EC 1.1.1.71)
- NAD + H+ + (-)-ipsdienol <=> NADH + Geranial (rxn36301, EC 1.1.1.71)
- NADP + H+ + (+)-ipsdienol <=> NADPH + Geranial (rxn36302, EC 1.1.1.71)
- NAD + H+ + (+)-ipsdienol <=> NADH + Geranial (rxn36303, EC 1.1.1.71)
- NADP + (-)-Linalool <=> NADPH + H+ + Geranial (rxn36308, EC 1.1.1.71)
- NAD + (-)-Linalool <=> NADH + H+ + Geranial (rxn36309, EC 1.1.1.71)
- NADP + (+)-Linalool <=> NADPH + H+ + Geranial (rxn36310, EC 1.1.1.71)
- NAD + (+)-Linalool <=> NADH + H+ + Geranial (rxn36311, EC 1.1.1.71)
Consumed in:
- H2O + NAD + Geranial => NADH + 2 H+ + Geranic acid (rxn07875, EC 1.2.1.-, 1.2.1.86)
- Geranial => Geranyldiphosphate (rxn11908)
- H2O + Geranial <=> Acetaldehyde + Sulcatone (rxn22280)
- H2O + O2 + Geranial => H2O2 + H+ + Geranic acid (rxn24605, EC 1.2.3.1)
- O2 + Geranial => H2O2 + Geranic acid (rxn30946)
- NADPH + 3 H+ + Geranial => NADP + L-Menthol (rxn35707, EC 1.1.1.71)
- NADH + 3 H+ + Geranial => NAD + L-Menthol (rxn35708, EC 1.1.1.71)
- NADPH + H+ + Geranial => NADP + (1S,2S,4S)-Dihydrocarveol (rxn35760, EC 1.1.1.71)
- NADH + H+ + Geranial => NAD + (1S,2S,4S)-Dihydrocarveol (rxn35761, EC 1.1.1.71)
- NADPH + H+ + Geranial => NADP + (1R,2R,4R)-Dihydrocarveol (rxn35770, EC 1.1.1.71)
- NADH + H+ + Geranial => NAD + (1R,2R,4R)-Dihydrocarveol (rxn35771, EC 1.1.1.71)
- NADPH + H+ + Geranial => NADP + (1S,2S,4R)-Iso-dihydrocarveol (rxn35780, EC 1.1.1.71)
- NADH + H+ + Geranial => NAD + (1S,2S,4R)-Iso-dihydrocarveol (rxn35781, EC 1.1.1.71)
- NADPH + H+ + Geranial => NADP + (1R,2S,4R)-Neo-dihydrocarveol (rxn35790, EC 1.1.1.71)
- NADH + H+ + Geranial => NAD + (1R,2S,4R)-Neo-dihydrocarveol (rxn35791, EC 1.1.1.71)
- NADPH + H+ + Geranial => NADP + (1S,2R,4R)-Neoiso-dihydrocarveol (rxn35800, EC 1.1.1.71)
- NADH + H+ + Geranial => NAD + (1S,2R,4R)-Neoiso-dihydrocarveol (rxn35801, EC 1.1.1.71)
- NADPH + H+ + Geranial => NADP + (1R,2R,4S)-Iso-dihydrocarveol (rxn35810, EC 1.1.1.71)
- NADH + H+ + Geranial => NAD + (1R,2R,4S)-Iso-dihydrocarveol (rxn35811, EC 1.1.1.71)
- NADPH + H+ + Geranial => NADP + (1R,2S,4S)- Neoiso-dihydrocarveol (rxn35820, EC 1.1.1.71)
- NADH + H+ + Geranial => NAD + (1R,2S,4S)- Neoiso-dihydrocarveol (rxn35821, EC 1.1.1.71)
- NADPH + H+ + Geranial => NADP + (1S,2R,4S)-Neo-dihydrocarveol (rxn35830, EC 1.1.1.71)
- NADH + H+ + Geranial => NAD + (1S,2R,4S)-Neo-dihydrocarveol (rxn35831, EC 1.1.1.71)
- NADPH + Geranial => NADP + H+ + (4R,6R)-cis-Carveol (rxn35840, EC 1.1.1.71)
- NADH + Geranial => NAD + H+ + (4R,6R)-cis-Carveol (rxn35841, EC 1.1.1.71)
- NADPH + Geranial => NADP + H+ + (-)-trans-Carveol (rxn35850, EC 1.1.1.71)
- NADH + Geranial => NAD + H+ + (-)-trans-Carveol (rxn35851, EC 1.1.1.71)
- NADPH + Geranial => NADP + H+ + (4S,6S)-cis-Carveol (rxn35860, EC 1.1.1.71)
- NADH + Geranial => NAD + H+ + (4S,6S)-cis-Carveol (rxn35861, EC 1.1.1.71)
- NADPH + H+ + Geranial => NADP + (R)-(+)-alpha-Terpineol (rxn36002, EC 1.1.1.71)
- NADH + H+ + Geranial => NAD + (R)-(+)-alpha-Terpineol (rxn36003, EC 1.1.1.71)
- NADPH + H+ + Geranial => NADP + d-Borneol (rxn36016, EC 1.1.1.71)
- NADH + H+ + Geranial => NAD + d-Borneol (rxn36017, EC 1.1.1.71)
- NADPH + 3 H+ + Geranial => NADP + (+)-Neomenthol (rxn36022, EC 1.1.1.71)
- NADH + 3 H+ + Geranial => NAD + (+)-Neomenthol (rxn36023, EC 1.1.1.71)
- NADPH + H+ + Geranial => NADP + (-)-Borneol (rxn36028, EC 1.1.1.71)
- NADH + H+ + Geranial => NAD + (-)-Borneol (rxn36029, EC 1.1.1.71)
- NADPH + Geranial => NADP + H+ + (+)-trans-Carveol (rxn36034, EC 1.1.1.71)
- NADH + Geranial => NAD + H+ + (+)-trans-Carveol (rxn36035, EC 1.1.1.71)
- NADPH + Geranial => NADP + H+ + Perillyl alcohol (rxn36040, EC 1.1.1.71)
- NADH + Geranial => NAD + H+ + Perillyl alcohol (rxn36041, EC 1.1.1.71)
- NADPH + Geranial => NADP + H+ + (-)-trans-Isopiperitenol (rxn36046, EC 1.1.1.71)
- NADH + Geranial => NAD + H+ + (-)-trans-Isopiperitenol (rxn36047, EC 1.1.1.71)
- NADPH + H+ + Geranial => NADP + (L)-alpha-Terpineol (rxn36059, EC 1.1.1.71)
- NADH + H+ + Geranial => NAD + (L)-alpha-Terpineol (rxn36060, EC 1.1.1.71)
- NADPH + 3 H+ + Geranial => NADP + (+)-isomenthol (rxn36065, EC 1.1.1.71)
- NADH + 3 H+ + Geranial => NAD + (+)-isomenthol (rxn36066, EC 1.1.1.71)
- NADPH + 3 H+ + Geranial => NADP + (+)-neoisomenthol (rxn36071, EC 1.1.1.71)
- NADH + 3 H+ + Geranial => NAD + (+)-neoisomenthol (rxn36072, EC 1.1.1.71)
- NADPH + Geranial => NADP + H+ + (+)-cis-verbenol (rxn36296, EC 1.1.1.71)
- NADH + Geranial => NAD + H+ + (+)-cis-verbenol (rxn36297, EC 1.1.1.71)
- NADPH + Geranial => NADP + H+ + (+)-trans-verbenol (rxn36298, EC 1.1.1.71)
- NADH + Geranial => NAD + H+ + (+)-trans-verbenol (rxn36299, EC 1.1.1.71)
- NADPH + Geranial => NADP + H+ + Neral (rxn36314, EC 1.1.1.71)
- NADH + Geranial => NAD + H+ + Neral (rxn36315, EC 1.1.1.71)
- H2O + NADP + Geranial => NADPH + 4 H+ + Perillic acid (rxn36436, EC 1.2.1.5)
- H2O + NAD + Geranial => NADH + 4 H+ + Perillic acid (rxn36437, EC 1.2.1.5)
- H2O + NADP + 2 H+ + Geranial => NADPH + Decanoate (rxn36506, EC 1.2.1.5)
- H2O + NAD + 2 H+ + Geranial => NADH + Decanoate (rxn36507, EC 1.2.1.5)
- H2O + NADP + Geranial => NADPH + 2 H+ + Geranic acid (rxn38037, EC 1.2.1.5)
- NADPH + O2 + H+ + Geranial => H2O + NADP + (1E)-2,6-dimethylhepta-1,5-dien-1-yl formate (rxn53777)